Pathway: MAPK signaling pathway - fly
KEGG reference pathway map04013
Class: Environmental Information Processing > Signal transduction

The mitogen-activated protein kinase (MAPK) signaling cascades that are highly conserved from yeast to mammals use protein phosphorylation to convey signals intracellularly, and play a crucial role in mitosis, apoptosis, motility and metabolism. In fruit fly, three major classes of MAPK pathways have been distinguished with little or no redundancy, including extracellular signal-regulated kinase (ERK) / Rolled, c-Jun N-terminal kinase (JNK) / Bsk, and p38 kinase. Signals from growth factors or mitogens are dominantly transduced by the ERK pathway, whereas the JNK and p38 pathways are activated mostly by environmental stresses. The MAPK signaling cascades are typically linked to regulation of gene expression, because transcription factors are often the targets of regulatory phosphorylation events.

[Interactions and regulation]
* FS1M3 activates TRK.
* TRK activates TOR.
* TOR activates SHC1, DOS and PTPN11.
* SHC1 activates SOS.
* SOS activates KRAS.
* KRAS activates BRAF.
* BRAF binds YWHAB_Q_Z.
* BRAF phosphorylates MAP2K1.
* MAP2K1 phosphorylates ERK.
* ERK inhibits CIC, GRO and ETV6_7 by phosphorylation.
* ERK phosphorylates ETS1.
* ETS1 induces expression of PROX1 and PHYL.
* PHYL binds SIAH1 and TTK.
* TTK represses expression of LZ.
* LZ induces expression of PROX1.
* SIAH1 binds TBL1.
* SIAH1 activates UBE2D.
* UBE2D inhibits TTK by ubiquitination.
* GRO represses expression of NR2E1 and HKB.
* CIC represses expression of NR2E1 and HKB.
* ETV6_7 represses expression of PROX1, LZ and PHYL.
* PTPN11 activates GRB2 and DOS.
* GRB2 activates DOS and SOS.
* FS1N activates TRK.
* TSL activates TRK.
* AOS inhibits SPI.
* SPI activates EGFR.
* EGFR activates SHC1 and DOS.
* VN activates EGFR.
* GRK activates EGFR.
* KEK1 inhibits EGFR.
* RASA1 inhibits KRAS.
* KRN activates EGFR.
* BOSS inhibits ROS1.
* ROS1 activates GRB2, DOS and PTPN11.
* SPRY2 inhibits GRB2.
* SPRY2 activates RASA3.
* RASA3 inhibits KRAS.
* PPP2C dephosphorylates KSR2 and BRAF.
* KSR2 binds YWHAB_Q_Z.
* CNKSR2 activates BRAF.
* CNKSR2 binds SAMD10_12.
* PTP-ER inhibits ERK by dephosphorylation.
* IPO7 activates ERK.
* EDL inhibits ETS1 and ETV6_7.
* XPO1 inhibits ETV6_7.
* FRK phosphorylates DOK2.
* DOK2 activates SHARK.
* SHARK acts indirectly on TNIK.
* TNIK phosphorylates MAP3K9 and MAP3K7.
* TNIK binds TRAF6.
* TRAF6 binds MAP3K7.
* MAP3K7 phosphorylates MAP2K7 and MAP2K4.
* MAP2K4 phosphorylates JNK.
* JNK phosphorylates JUN.
* JNK inhibits ETV6_7 by phosphorylation.
* ETV6_7 represses expression of BMP4, PFN, DUSP10 and HID.
* DUSP10 inhibits JNK by dephosphorylation.
* JUN binds FOSLN.
* MAP2K7 phosphorylates JNK.
* MAP3K9 phosphorylates MAP2K7.
* SRC phosphorylates DOK2.
* TEC phosphorylates DOK2.
* RREB1 inhibits the complex of JUN + FOSLN.
* The complex of JUN + FOSLN induces expression of BMP4, PFN, DUSP10 and HID.
* RAW inhibits the complex of JUN + FOSLN.
* EGR activates WGN.
* WGN activates TRAF6.
* RAC1 activates TNIK and MAP3K9.
* PPM1B inhibits MAP3K9 and MAP3K7 by dephosphorylation.
* STRN1_3_4 binds JNK, MAP2K7, JUN and FOSLN.
* CYLD activates TRAF6.
* MAP3K7IP2 binds TRAF6 and MAP3K7.
* MAP3K4 phosphorylates MAP2K3.
* MAP2K3 phosphorylates P38.
* P38 acts indirectly on GRK.
* P38 phosphorylates ATF2 and MEF2A.
* P38 indirectly induces expression of TBX2.
* ATF2 induces expression of DUOX.
* MEF2A induces expression of SOD2.
* MAP3K5 phosphorylates MAP2K3.
* MAP3K7 phosphorylates MAP2K3.
* MAP3K9 phosphorylates MAP2K3.
* BMP4 activates BMPR1B.
* BMPR1B acts indirectly on P38.

[Orthologs on the map]
* protein giant-lens (argos) (AOS, K02104)
* protein gruken (GRK, K02447)
* C-ets-1 (ETS1, pnt, K02678): human ETS1, ETS2
* son of sevenless (SOS, K03099): human SOS1, SOS2; budding yeast CDC25
* TNF receptor-associated factor 6 (TRAF6, K03175) [EC 2.3.2.27]: human TRAF6
* ETS translocation variant 6/7 (ETV6_7, yan, K03211): human ETV6, ETV7
* Ras GTPase-activating protein 1 (RASA1, RASGAP, K04352): human RASA1
* epidermal growth factor receptor (EGFR, ERBB1, K04361) [EC 2.7.10.1]: human EGFR
* growth factor receptor-bound protein 2 (GRB2, K04364): human GRB2
* B-Raf proto-oncogene serine/threonine-protein kinase (BRAF, K04365) [EC 2.7.11.1]: human BRAF
* mitogen-activated protein kinase kinase 1 (MAP2K1, MEK1, K04368) [EC 2.7.12.2]: human MAP2K1
* mitogen-activated protein kinase 1/3 (ERK, MAPK1_3, K04371) [EC 2.7.11.24]: human MAPK1, MAPK3; budding yeast FUS3, KSS1
* serine/threonine-protein phosphatase 2A catalytic subunit (PPP2C, K04382) [EC 3.1.3.16]: human PPP2CA, PPP2CB; budding yeast PPH21, PPH22
* Ras-related C3 botulinum toxin substrate 1 (RAC1, K04392): human RAC1
* TAK1-binding protein 2 (MAP3K7IP2, TAB2, K04404): human TAB2
* mitogen-activated protein kinase kinase kinase 9 (MAP3K9, MLK1, K04417) [EC 2.7.11.25]: human MAP3K9
* mitogen-activated protein kinase kinase kinase 5 (MAP3K5, ASK1, K04426) [EC 2.7.11.25]: human MAP3K5
* mitogen-activated protein kinase kinase kinase 7 (MAP3K7, TAK1, K04427) [EC 2.7.11.25]: human MAP3K7
* mitogen-activated protein kinase kinase kinase 4 (MAP3K4, MEKK4, K04428) [EC 2.7.11.25]: human MAP3K4
* mitogen-activated protein kinase kinase 4 (MAP2K4, MKK4, K04430) [EC 2.7.12.2]: human MAP2K4
* mitogen-activated protein kinase kinase 7 (MAP2K7, MKK7, K04431) [EC 2.7.12.2]: human MAP2K7
* mitogen-activated protein kinase kinase 3 (MAP2K3, MKK3, K04432) [EC 2.7.12.2]: human MAP2K3
* mitogen-activated protein kinase 8/9/10 (c-Jun N-terminal kinase) (JNK, K04440) [EC 2.7.11.24]: human MAPK8, MAPK9, MAPK10
* p38 MAP kinase (P38, K04441) [EC 2.7.11.24]: human MAPK14, MAPK11, MAPK13, MAPK12; budding yeast HOG1
* transcription factor AP-1 (JUN, K04448): human JUN
* cyclic AMP-dependent transcription factor ATF-2 (ATF2, CREBP1, K04450): human ATF2
* protein phosphatase 1B (PPM1B, PP2CB, K04461) [EC 3.1.3.16]: human PPM1B
* groucho (GRO, TLE, K04497): human TLE7, TLE1, TLE2, TLE3, TLE4, TLE6
* E3 ubiquitin-protein ligase SIAH1 (SIAH1, K04506) [EC 2.3.2.27]: human SIAH1
* transducin (beta)-like 1 (TBL1, K04508): human TBL1X, TBL1XR1, TBL1Y; budding yeast SIF2
* superoxide dismutase, Fe-Mn family (SOD2, K04564) [EC 1.15.1.1]: human SOD2; budding yeast MRP1, SOD2, RSM26; E. coli sodB, sodA
* bride of sevenless protein (BOSS, K04623)
* bone morphogenetic protein 4 (BMP4, K04662): human BMP2, BMP4
* proto-oncogene tyrosine-protein kinase ROS (ROS1, K05088) [EC 2.7.10.1]: human ROS1
* tyrosine-protein kinase Src (SRC, K05704) [EC 2.7.10.2]: human SRC
* profilin (PFN, K05759): human PFN3, PFN4, PFN1, PFN2; budding yeast PFY1
* SHC-transforming protein 1 (SHC1, K06279): human SHC2, SHC4, SHC3, SHC1
* ubiquitin-conjugating enzyme E2 D (UBE2D, UBC4, K06689) [EC 2.3.2.23]: human UBE2E3, UBE2D4, UBE2D1, UBE2D2, UBE2D3, UBE2E1, UBE2E2; budding yeast UBC4, UBC5
* tyrosine-protein phosphatase non-receptor type 11 (PTPN11, SHP2, K07293) [EC 3.1.3.48]: human PTPN11
* tyrosine-protein kinase Tec (TEC, K07364) [EC 2.7.10.2]: human TEC
* GTPase KRas (KRAS, KRAS2, K07827): human KRAS; budding yeast RAS2, RAS1
* nuclear receptor subfamily 2 group E member 1 (NR2E1, TLX, K08545): human NR2E1
* ubiquitin carboxyl-terminal hydrolase CYLD (CYLD, USLP2, K08601) [EC 3.4.19.12]: human CYLD
* TRAF2 and NCK interacting kinase (TNIK, K08840) [EC 2.7.11.1]: human TNIK
* fyn-related kinase (FRK, PTK5, K08892) [EC 2.7.10.2]: human FRK
* fos-like antigen, invertebrate (FOSLN, K09031)
* tramtrack (TTK, K09237)
* MADS-box transcription enhancer factor 2A (MEF2A, K09260): human MEF2A
* T-box protein 2 (TBX2, K10176): human TBX2
* torso-like protein (TSL, K12377)
* tyrosine-protein kinase receptor torso (TOR, K12378) [EC 2.7.10.1]
* huckebein (HKB, K12379)
* Ras GTPase-activating protein 3 (RASA3, K12380): human RASA3
* dual oxidase (DUOX, THOX, K13411) [EC 1.6.3.1, 1.11.1.-]: human DUOX2, DUOX1
* bone morphogenetic protein receptor type-1B (BMPR1B, ALK6, K13578) [EC 2.7.11.30]: human BMPR1B
* exportin-1 (XPO1, CRM1, K14290): human XPO1; budding yeast CRM1
* 14-3-3 protein beta/theta/zeta (YWHAB_Q_Z, K16197): human YWHAQ, YWHAB, YWHAZ
* eiger (EGR, K16678)
* wengen (WGN, K16679)
* protein vein (VN, K16690)
* keren (KRN, K16691)
* protein sprouty homolog 2 (SPRY2, K17383): human SPRY2
* tyrosine-protein kinase shark (SHARK, K17512) [EC 2.7.10.2]
* connector enhancer of kinase suppressor of Ras 2 (CNKSR2, CNK2, K17536): human CNKSR2
* striatin 1/3/4 (STRN1_3_4, K17608): human STRN4, STRN3, STRN
* kinase suppressor of Ras 2 (KSR2, K18529) [EC 2.7.11.1]: human KSR2
* cell death protein hid (HID, K20016)
* ras-responsive element-binding protein 1 (RREB1, K20210): human RREB1
* prospero homeobox 1 (PROX1, K20211): human PROX1
* RUNX transcription factor Lozenge (LZ, K20214)
* dual specificity protein phosphatase 10 (DUSP10, K20216) [EC 3.1.3.16, 3.1.3.48]: human DUSP10
* tyrosine-protein phosphatase ERK (PTP-ER, K20220) [EC 3.1.3.48]
* importin-7 (IPO7, RANBP7, K20223): human IPO7; budding yeast SXM1, NMD5
* capicua transcriptional repressor (CIC, K20225): human CIC
* protein trunk (TRK, K20226)
* female sterile (1) M3, polehole (FS1M3, K20227)
* female sterile (1) Nasrat (FS1N, K20228)
* protein spitz (SPI, K20229)
* kekkon-1 (KEK1, K20230)
* protein daughter of sevenless (DOS, K20231)
* ETS-domain lacking (EDL, K20232)
* phyllopod (PHYL, K20233)
* docking protein 2 (DOK2, K20234): human DOK2
* raw (RAW, K20235)
* sterile alpha motif domain-containing protein 10/12 (SAMD10_12, AVE, K28209): human SAMD10, SAMD12

[Related pathways]
* Apoptosis - fly (map04214)

[Cross-references]
* GO: 0000165

[References]
* Sopko R and Perrimon N. Receptor tyrosine kinases in Drosophila development. Cold Spring Harb Perspect Biol 5:a009050 (2013) doi:10.1101/cshperspect.a009050
* Li WX. Functions and mechanisms of receptor tyrosine kinase Torso signaling: lessons from Drosophila embryonic terminal development. Dev Dyn 232:656-72 (2005) doi:10.1002/dvdy.20295
* Shilo BZ. Signaling by the Drosophila epidermal growth factor receptor pathway during development. Exp Cell Res 284:140-9 (2003) doi:10.1016/S0014-4827(02)00094-0
* Raabe T. The sevenless signaling pathway: variations of a common theme. Biochim Biophys Acta 1496:151-63 (2000) doi:10.1016/S0167-4889(00)00020-3
* Rios-Barrera LD and Riesgo-Escovar JR. Regulating cell morphogenesis: the Drosophila Jun N-terminal kinase pathway. Genesis 51:147-62 (2013) doi:10.1002/dvg.22354
* Igaki T and Miura M. The Drosophila TNF ortholog Eiger: emerging physiological roles and evolution of the TNF system. Semin Immunol 26:267-74 (2014) doi:10.1016/j.smim.2014.05.003
* Zhuang ZH et al. Regulation of Drosophila p38 activation by specific MAP2 kinase and MAP3 kinase in response to different stimuli. Cell Signal 18:441-8 (2006) doi:10.1016/j.cellsig.2005.05.013
* Stronach BE and Perrimon N. Stress signaling in Drosophila. Oncogene 18:6172-82 (1999) doi:10.1038/sj.onc.1203125
* Maisonneuve P et al. The CNK-HYP scaffolding complex promotes RAF activation by enhancing KSR-MEK interaction. Nat Struct Mol Biol 31:1028-1038 (2024) doi:10.1038/s41594-024-01233-6
* PubMed ids linked to this entry: 10557109, 10771085, 12648473, 15704136, 16014325, 23109363, 23732470, 24981286, 38388830
